MNXR171421: reaction in the MetaNetX namespace

Reaction: diphosphate (MNXM11) + sesquisabinene B (MNXM81931) = (2E,6E)-farnesyl diphosphate (MNXM1363833)
Mass and charge balanced.

The same reaction in each source database:
- Rhea 60016: (2E,6E)-farnesyl diphosphate = sesquisabinene B + diphosphate
